galacturonate (cpd05262) in ModelSEED biochemistry

formula C6H9O7, charge -1, mass 193.0; SMILES O=C([O-])[C@H]1O[C@@H](O)[C@H](O)[C@@H](O)[C@H]1O; InChIKey AEMOLEFTQBMNLQ-DTEWXJGMSA-M

Synonyms: Galacturonic acid; beta-D-galactopyranuronate; beta-D-galacturonate; beta-D-galacturonic acid

KEGG C08348; MetaCyc CPD-12524; ChEBI 85312

Formed in:
- H2O => galacturonate (rxn15292, EC 3.2.1.15)
- H2O + D-Galacturonolactone => H+ + galacturonate (rxn15294)
- H2O + Pectate <=> galacturonate (rxn15599, EC 3.2.1.15)
- H2O + Digalacturonate <=> 2 galacturonate (rxn15677, EC 3.2.1.67)
- NADP + L-Galactonate <=> NADPH + H+ + galacturonate (rxn15697, EC 1.1.1.-)
- H2O + D-galacturonate-rhamnogalacturonan <=> galacturonate + L-Rhamnose-rhamnogalacturonan (rxn22502, EC 3.2.1.173)
- galacturonate [inside] <=> galacturonate [outside] (rxn33158)
Consumed in:
- H+ [outside] + galacturonate [outside] <=> H+ [inside] + D-Galacturonate [inside] (rxn11100)
- ATP + galacturonate <=> ADP + H+ + D-Galacturonate 1-phosphate (rxn15290, EC 2.7.1.44)
- H2O + NAD + galacturonate <=> NADH + 2 H+ + D-Mucic acid (rxn15291, EC 1.1.1.203)
- galacturonate <=> D-Tagaturonate (rxn15293, EC 5.3.1.12)
- galacturonate <=> D-Galacturonate (rxn40958)
- NAD + galacturonate <=> NADH + H+ + 1,5-galactarolactone (rxn47419)